Automatic matches of the figure's words to Homo sapiens gene names (unchecked): EDA, WNT8A, WNT8B, WNT4, MYC, CCNE1, TCF4, WNT16, WNT11, WNT2B, WNT9A, WNT1, WNT2, WNT10A, WNT5A, WNT6, WNT7B, DLK1, WNT3A, WNT3, WNT10B, WNT7A, WNT9B, WNT5B

Caption: LRH-1 action in gastrointestinal tumor formation. LRH-1 interacts with β-catenin and Tcf4 in the Wnt signaling pathway, causing the up-regulation of cyclin E1/D1 and c-Myc, ultimately leading to proliferation, pro-inflammation, and self-renewing metastatic cancer cells.
Paper: Liver receptor homolog-1 (LRH-1): a potential therapeutic target for cancer. Christina Nadolny, et al. Cancer Biol Ther. 2015 Jul;16(7):997-1004. PMC4622691, Fig. 2
Pathway figure: LRH-1 action in gastrointestinal tumor formation
